vegfd (ZFIN:ZDB-GENE-070810-6)
GO-CAM causal activity model. Organism: Danio rerio.

Annotated activities:
- vegfd acts causally upstream of or within lymphangiogenesis [genetic interaction: PMID 24903752]
- vegfd acts causally upstream of or within blood vessel morphogenesis [mutant phenotype: PMID 17466267]
- vegfd acts causally upstream of or within blood circulation [mutant phenotype: PMID 17466267]
- vegfd acts causally upstream of or within lymph vessel development [mutant phenotype: PMID 28087639]
- vegfd acts causally upstream of or within blood vessel development [genetic interaction: PMID 24269955]
- vegfd acts causally upstream of or within angiogenesis [genetic interaction: PMID 28087639]
- vegfd has protein binding; input kdr [physical interaction: PMID 28087639]